MNXR137063: Ethionine transport via proton symport

Reaction: PMF (MNXM01) [side 1] + L-ethionine (MNXM17589) [side 1] = PMF (MNXM01) [side 2] + L-ethionine (MNXM17589) [side 2]
Mass and charge balanced. Transport between compartments.

The same reaction in each source database:
- ModelSEED rxn12541 (Ethionine transport via proton symport): H+ [outside] + Ethionine [outside] = H+ [inside] + Ethionine [inside]
